Type: synthetic organic, approved drug

Targets:
A3 receptor [ADORA3] (antagonist; pKi 5.5; human; PMID 8709132)
Kv1.4 [Kcna4] (channel blocker; pIC50 6.1; rat; PMID 12788813)

Ligand: nicardipine